phosphoenolpyruvate--protein phosphotransferase
Rhea reaction RHEA:23880

Enzyme classification: EC 2.7.3.9, phosphoenolpyruvate--protein phosphotransferase
Equation: L-histidyl-[protein] + phosphoenolpyruvate = N(pros)-phospho-L-histidyl-[protein] + pyruvate
Left side:
- L-histidyl-[protein]: GENERIC:9745; reactive part L-histidine residue (CHEBI:29979)
- phosphoenolpyruvate [phosphonatoenolpyruvate]: CHEBI:58702; formula C3H2O6P, charge -3; SMILES C=C(OP(=O)([O-])[O-])C(=O)[O-]
Right side:
- N(pros)-phospho-L-histidyl-[protein]: GENERIC:9746; reactive part N(pros)-phospho-L-histidine residue (CHEBI:64837)
- pyruvate: CHEBI:15361; formula C3H3O3, charge -1; SMILES CC(=O)C(=O)[O-]
Reaction SMILES (left to right): *N[C@@H](CC1=CNC=N1)C(*)=O.C=C(OP(=O)([O-])[O-])C(=O)[O-]>>*N[C@@H](CC1=CN=CN1P(=O)([O-])[O-])C(*)=O.CC(=O)C(=O)[O-]
Status: approved, chemically balanced.
Gene Ontology function: GO:0008965 phosphoenolpyruvate-protein phosphotransferase activity
Cross-references: EcoCyc 2.7.3.9-RXN; MetaCyc 2.7.3.9-RXN; KEGG R02628

Enzymes curated in Swiss-Prot (51 proteins, 47 organisms):
- Escherichia coli (strain K12): ptsI, Phosphoenolpyruvate-protein phosphotransferase (P08839; experimental; PMID:12705838); ptsA, Multiphosphoryl transfer protein 2 (P32670; by similarity); ptsP, Phosphoenolpyruvate-dependent phosphotransferase system (P37177; experimental; PMID:10473571); fryA, Multiphosphoryl transfer protein 1 (P77439; by similarity)
- Staphylococcus carnosus (strain TM300): ptsI, Phosphoenolpyruvate-protein phosphotransferase (P23533; experimental; PMID:1551842)
- Bacillus sp. (strain S): ptsI, Phosphoenolpyruvate-protein phosphotransferase (O83018; by similarity)
- Bacillus subtilis (strain 168): ptsI, Phosphoenolpyruvate-protein phosphotransferase (P08838; by similarity)
- Borreliella burgdorferi (strain ATCC 35210 / DSM 4680 / CIP 102532 / B31) (Borrelia burgdorferi): ptsI, Phosphoenolpyruvate-protein phosphotransferase (O51508; by similarity)
- Buchnera aphidicola subsp. Acyrthosiphon pisum (strain APS) (Acyrthosiphon pisum symbiotic bacterium): ptsI, Phosphoenolpyruvate-protein phosphotransferase (Q9WXI6; by similarity)
- Buchnera aphidicola subsp. Baizongia pistaciae (strain Bp): ptsI, Phosphoenolpyruvate-protein phosphotransferase (Q89B04; by similarity)
- Buchnera aphidicola subsp. Schizaphis graminum (strain Sg): ptsI, Phosphoenolpyruvate-protein phosphotransferase (Q8KA50; by similarity)
- Chlamydia muridarum (strain MoPn / Nigg): ptsI, Phosphoenolpyruvate-protein phosphotransferase (Q9PK57; by similarity)
- Chlamydia pneumoniae (Chlamydophila pneumoniae): ptsI, Phosphoenolpyruvate-protein phosphotransferase (Q9Z9E3; by similarity)
- Chlamydia trachomatis serovar D (strain ATCC VR-885 / DSM 19411 / UW-3/Cx): ptsI, Phosphoenolpyruvate-protein phosphotransferase (O84340; by similarity)
- Cupriavidus necator (strain ATCC 17699 / DSM 428 / KCTC 22496 / NCIMB 10442 / H16 / Stanier 337) (Ralstonia eutropha): phbI, Phosphoenolpyruvate-protein phosphotransferase (P23536; by similarity)
- Enterococcus faecalis (strain ATCC 700802 / V583): ptsI, Phosphoenolpyruvate-protein phosphotransferase (P23530; curator inference; PMID:3922407)
- Escherichia coli O157:H7: fryA, Multiphosphoryl transfer protein (Q8XBQ8; by similarity)
- Escherichia coli O6:H1 (strain CFT073 / ATCC 700928 / UPEC): fryA, Multiphosphoryl transfer protein (Q8FFD8; by similarity)
- Geobacillus stearothermophilus (Bacillus stearothermophilus): ptsI, Phosphoenolpyruvate-protein phosphotransferase (P42014; by similarity)
- Haemophilus influenzae (strain ATCC 51907 / DSM 11121 / KW20 / Rd): ptsI, Phosphoenolpyruvate-protein phosphotransferase (P43922; by similarity)
- Halalkalibacterium halodurans (strain ATCC BAA-125 / DSM 18197 / FERM 7344 / JCM 9153 / C-125) (Bacillus halodurans): ptsI, Phosphoenolpyruvate-protein phosphotransferase (Q9K8D3; by similarity)
- Haloferax volcanii (strain ATCC 29605 / DSM 3757 / JCM 8879 / NBRC 14742 / NCIMB 2012 / VKM B-1768 / DS2) (Halobacterium volcanii): ptsI, Phosphoenolpyruvate-protein phosphotransferase (D4GYE2; by similarity)
- Lactococcus lactis subsp. cremoris (Streptococcus cremoris): ptsI, Phosphoenolpyruvate-protein phosphotransferase (Q9ZAD8; by similarity)
- Lactococcus lactis subsp. lactis (strain IL1403) (Streptococcus lactis): ptsI, Phosphoenolpyruvate-protein phosphotransferase (Q9CJ82; by similarity)
- Latilactobacillus sakei (Lactobacillus sakei): ptsI, Phosphoenolpyruvate-protein phosphotransferase (O07126; by similarity)
- Listeria innocua serovar 6a (strain ATCC BAA-680 / CLIP 11262): ptsI, Phosphoenolpyruvate-protein phosphotransferase (Q92D19; by similarity)
- Listeria monocytogenes serovar 1/2a (strain ATCC BAA-679 / EGD-e): ptsI, Phosphoenolpyruvate-protein phosphotransferase (O31149; by similarity)
- Lysinibacillus sphaericus (Bacillus sphaericus): ptsI, Phosphoenolpyruvate-protein phosphotransferase (Q84F83; curator inference; PMID:12855720)
- Mycoplasma capricolum subsp. capricolum (strain California kid / ATCC 27343 / NCTC 10154): ptsI, Phosphoenolpyruvate-protein phosphotransferase (P45617; by similarity)
- Mycoplasmoides genitalium (strain ATCC 33530 / DSM 19775 / NCTC 10195 / G37) (Mycoplasma genitalium): ptsI, Phosphoenolpyruvate-protein phosphotransferase (P47668; by similarity)
- Mycoplasmoides pneumoniae (strain ATCC 29342 / M129 / Subtype 1) (Mycoplasma pneumoniae): ptsI, Phosphoenolpyruvate-protein phosphotransferase (P75168; by similarity)
- Priestia megaterium (Bacillus megaterium): ptsI, Phosphoenolpyruvate-protein phosphotransferase (O69251; by similarity)
- Rhodobacter capsulatus (Rhodopseudomonas capsulata): fruB(HI), Multiphosphoryl transfer protein (P23388; by similarity)
- Salmonella typhi: ptsI, Phosphoenolpyruvate-protein phosphotransferase (P0A250; by similarity)
- Salmonella typhimurium (strain LT2 / SGSC1412 / ATCC 700720): ptsI, Phosphoenolpyruvate-protein phosphotransferase (P0A249; curator inference; PMID:1655788); ptsP, Phosphoenolpyruvate-dependent phosphotransferase system (P37178; by similarity)
- Shigella flexneri: fryA, Multiphosphoryl transfer protein (Q83QP3; by similarity)
- Staphylococcus aureus: ptsI, Phosphoenolpyruvate-protein phosphotransferase (P51183; by similarity)
- Staphylococcus aureus (strain COL): ptsI, Phosphoenolpyruvate-protein phosphotransferase (Q5HH01; by similarity)
- Staphylococcus aureus (strain MRSA252): ptsI, Phosphoenolpyruvate-protein phosphotransferase (Q6GI01; by similarity)
- Staphylococcus aureus (strain MSSA476): SAS1019, Phosphoenolpyruvate-protein phosphotransferase (Q6GAD0; by similarity)
- Staphylococcus aureus (strain MW2): ptsI, Phosphoenolpyruvate-protein phosphotransferase (Q8NX83; by similarity)
- Staphylococcus aureus (strain Mu50 / ATCC 700699): ptsI, Phosphoenolpyruvate-protein phosphotransferase (Q931U2; by similarity)
- Staphylococcus aureus (strain N315): ptsI, Phosphoenolpyruvate-protein phosphotransferase (Q99V14; by similarity)
- Staphylococcus epidermidis (strain ATCC 12228 / FDA PCI 1200): ptsI, Phosphoenolpyruvate-protein phosphotransferase (Q8CT19; by similarity)
- Staphylococcus epidermidis (strain ATCC 35984 / DSM 28319 / BCRC 17069 / CCUG 31568 / BM 3577 / RP62A): ptsI, Phosphoenolpyruvate-protein phosphotransferase (Q5HQ85; by similarity)
- Streptococcus equinus (Streptococcus bovis): ptsI, Phosphoenolpyruvate-protein phosphotransferase (Q9WXK9; by similarity)
- Streptococcus mutans serotype c (strain ATCC 700610 / UA159): ptsI, Phosphoenolpyruvate-protein phosphotransferase (P45595; by similarity)
- Streptococcus salivarius: ptsI, Phosphoenolpyruvate-protein phosphotransferase (P30299; by similarity)
- Streptomyces coelicolor (strain ATCC BAA-471 / A3(2) / M145): ptsI, Phosphoenolpyruvate-protein phosphotransferase (Q9KZP1; by similarity)
- Xanthomonas campestris pv. campestris (strain ATCC 33913 / DSM 3586 / NCPPB 528 / LMG 568 / P 25): fruB, Multiphosphoryl transfer protein (P45597; by similarity)

Literature: PMID:23105153
